Hmga2-ps1 (MGI:MGI:106023)
GO-CAM causal activity model. Organism: Mus musculus.

Annotated activities:
- Hmga2-ps1 acts causally upstream of or within response to wounding [expression pattern: PMID 24917243]